cholate + L-histidine = L-histidocholate + H2O
Rhea reaction RHEA:79099

Left side:
- cholate: CHEBI:29747; formula C24H39O5, charge -1; SMILES C[C@H](CCC(=O)[O-])[C@H]1CC[C@H]2[C@@H]3[C@H](O)C[C@@H]4C[C@H](O)CC[C@]4(C)[C@H]3C[C@H](O)[C@]12C
- L-histidine [L-histidine zwitterion]: CHEBI:57595; formula C6H9N3O2, charge 0; SMILES [NH3+][C@@H](Cc1c[nH]cn1)C(=O)[O-]
Right side:
- L-histidocholate: CHEBI:229712; formula C30H46N3O6, charge -1; SMILES C[C@H](CCC(=O)N[C@@H](Cc1c[nH]cn1)C(=O)[O-])[C@H]1CC[C@H]2[C@@H]3[C@H](O)C[C@@H]4C[C@H](O)CC[C@]4(C)[C@H]3C[C@H](O)[C@]12C
- H2O [water]: CHEBI:15377; formula H2O, charge 0; SMILES O
Reaction SMILES (left to right): [H][C@@]12C[C@H](O)CC[C@]1(C)[C@@]1([H])C[C@H](O)[C@@]3(C)[C@@]([H])(CC[C@]3([H])[C@H](C)CCC(=O)[O-])[C@]1([H])[C@H](O)C2.[NH3+][C@@H](CC1=CNC=N1)C(=O)[O-]>>[H][C@@]12C[C@H](O)CC[C@]1(C)[C@@]1([H])C[C@H](O)[C@@]3(C)[C@@]([H])(CC[C@]3([H])[C@H](C)CCC(=O)N[C@@H](CC3=CNC=N3)C(=O)[O-])[C@]1([H])[C@H](O)C2.[H]O[H]
Status: approved, chemically balanced.
Gene Ontology function: GO:7770008 L-histidine conjugated cholate hydrolase activity
Specific form of: an L-alpha-amino acid + cholate = an N-choloyl-L-alpha-amino acid + H2O (RHEA:79087)

Enzymes curated in Swiss-Prot (4 proteins, 4 organisms):
- Bifidobacterium longum subsp. longum (strain ATCC 15707 / DSM 20219 / JCM 1217 / NCTC 11818 / E194b): bsh, Bile salt hydrolase/transferase (P0DXD2; physiological direction left-to-right; experimental; PMID:38326609)
- Clostridium perfringens (strain 13 / Type A): cbh, Bile salt hydrolase/transferase (P54965; physiological direction left-to-right; experimental; PMID:38326608)
- Bifidobacterium animalis subsp. lactis (strain AD011): bsh, Bile salt hydrolase/transferase (B8DUI5; physiological direction left-to-right; by similarity)
- Bifidobacterium longum: bsh, Bile salt hydrolase/transferase (Q9KK62; physiological direction left-to-right; by similarity)

Literature: PMID:38326608, PMID:38326609
